1,2,4,5-tetrachlorobenzene degradation (MetaCyc pathway; reactions matched in BKMS-react)

- chlorobenzene dioxygenase (EC 1.14.12.26): 1,2,4,5-tetrachlorobenzene + dioxygen + NADH + H+ = (1R,2S)-1,3,4,6-tetrachlorocyclohexa-3,5-diene-1,2-diol + NAD+
   note: natural substrates
   ids: MetaCyc RXN-9875
- no enzyme assigned: (1R,2S)-1,3,4,6-tetrachlorocyclohexa-3,5-diene-1,2-diol = H+ + 3,4,6-trichlorocatechol + chloride
   note: natural substrates
   ids: MetaCyc RXN-9876
Gene names in square brackets are Swiss-Prot proteins with that EC number.